Methylglyoxal degradation in Pseudomonas syringae pv. tomato (strain ATCC BAA-871 / DC3000)

Class: Secondary metabolite metabolism

Sub-pathway: (R)-lactate from methylglyoxal
Step 2 of 2: Hydroxyacylglutathione hydrolase, gene gloB (PSPTO_3714), UniProt Q87YS8, EC 3.1.2.6
  an S-(2-hydroxyacyl)glutathione + H2O = a 2-hydroxy carboxylate + glutathione + H(+) [RHEA:21864]
  Cofactors: Zn(2+)
  Evidence for the pathway: by sequence model
